PAWR: pathway-derived functional interactions
Reactome functional interaction network. Organism: Homo sapiens.

- PAWR inhibits (-) [inhibition] NFKB1, NFKBIA, RELA.
- PAWR is acted on by [expression control] E2F1.
- PAWR is functionally linked, without direction, to [same complex, shared input] PRKCZ.
- PAWR is functionally linked, without direction, to [same reaction] AR.